COPS5: pathway-derived functional interactions
Reactome functional interaction network. Organism: Homo sapiens.

COPS5 acts on [catalysis, same complex] CUL4A, CUL4B, DDB1, DDB2, ERCC8, RBX1.
COPS5 acts on [catalysis] ANKRD9, ASB1, ASB10, ASB11, ASB12, ASB13, ASB14, ASB15, ASB16, ASB17, ASB18, ASB2, ASB3, ASB4, ASB5, ASB6, ASB7, ASB8, ASB9, BTBD1, BTBD6, BTRC, CCDC22, CCNF, CISH, COMMD1, COP1, CUL1, CUL2, CUL3, CUL5, DCAF10, DCAF11, DCAF13, DCAF16, DCAF17, DCAF4, DCAF5, DCAF6, DCAF7, DCAF8, DCUN1D1, DDA1, DTL, ELOB, ELOC, FBXL12, FBXL13, FBXL14, FBXL15, FBXL16, FBXL18, FBXL19, FBXL20, FBXL21P, FBXL22, FBXL3, FBXL4, FBXL5, FBXL7, FBXL8, FBXO10, FBXO11, FBXO15, FBXO17, FBXO2, FBXO21, FBXO22, FBXO27, FBXO30, FBXO31, FBXO32, FBXO4, FBXO40, FBXO41, FBXO44, FBXO6, FBXO7, FBXO9, FBXW10, FBXW11, FBXW12, FBXW2, FBXW4, FBXW5, FBXW7, FBXW8, FBXW9, FEM1A, FEM1B, FEM1C, GAN, KBTBD13, KBTBD6, KBTBD7, KBTBD8, KCTD6, KCTD7, KEAP1, KLHL11, KLHL13, KLHL2, KLHL20, KLHL21, KLHL22, KLHL25, KLHL3, KLHL41, KLHL42, KLHL5, KLHL9, LMO7, LRR1, LRRC41, NEURL2, RBBP5, RBBP7, RNF7, SKP1, SKP2, SOCS2, SOCS3, SOCS5, SOCS6, SPSB1, SPSB2, SPSB3, SPSB4, TULP4, VHL, WDR5, WDTC1, WSB1, WSB2, ZBTB16.
COPS5 is acted on by [activation] ACTB, ACTL6A, ACTR5, ACTR8, INO80, INO80B, INO80C, INO80D, INO80E, MCRS1, NFRKB, RUVBL1, TFPT, YY1.
COPS5 is acted on by [expression control] POU2F1.
COPS5 is functionally linked, without direction, to [same complex, same reaction, shared input] JUN.
COPS5 is functionally linked, without direction, to [same complex, same reaction] ARNT.
COPS5 is functionally linked, without direction, to [same complex, shared input] FOS, HIF1A, STON2, TOR1A.
COPS5 is functionally linked, without direction, to [same complex] COPS2, COPS3, COPS4, COPS6, COPS7A, COPS7B, COPS8, GPS1, NCOA3.
COPS5 is functionally linked, without direction, to [shared input] CCNH, CDK7, CETN2, ERCC2, ERCC3, ERCC6, GTF2H1, GTF2H2, GTF2H3, GTF2H4, GTF2H5, MNAT1, POLR2A, POLR2B, POLR2C, POLR2D, POLR2E, POLR2F, POLR2G, POLR2H, POLR2I, POLR2J, POLR2K, POLR2L, RAD23B, TP53, XPC.
COPS5 is inhibited by (-) [inhibition] ASPH.